# Ribosomal RNA small subunit methyltransferase D (rsmD, b3465, UniProt P0ADX9); also called 16S rRNA m2G966 methyltransferase, rRNA (guanine-N(2)-)-methyltransferase

Organism: Escherichia coli K-12 MG1655
EC: 2.1.1.171
Location: Cytoplasmic
General function: Involved in nucleic acid binding
Specific function: Specifically methylates the guanosine in position 966 of 16S rRNA in the assembled 30S particle

## Reactions
S-Adenosylmethionine + rRNA <=> S-Adenosylhomocysteine + rRNA containing N2-methylguanine

## Metabolites
S-Adenosylhomocysteine; S-Adenosylmethionine

## Gene Ontology
Function: binding; catalytic activity; methyltransferase activity; nucleic acid binding; transferase activity; transferase activity, transferring one-carbon groups
Process: cellular macromolecule metabolic process; cellular metabolic process; macromolecule metabolic process; metabolic process; methylation; ncRNA metabolic process; one-carbon metabolic process; RNA metabolic process; rRNA metabolic process; rRNA methylation; rRNA modification; rRNA processing

## References
PMID 9278503, PMID 3025556, PMID 16738553, PMID 17189261, PMID 8041620